MNXR133578: methylamine dehydrogenase (amicyanin)

Reaction: Reduced acceptor + compound 0067459 + NH4(+) = hexane-1,6-diamine + Acceptor + H2O
Not balanced or not checked.
EC numbers: 1.4.9.1 (methylamine dehydrogenase (amicyanin))

The same reaction in each source database:
- SABIO-RK 7956: H2O + Acceptor + 1,6-Diaminohexane = NH3 + Reduced acceptor + 6-Aminohexanal
